Mir494 (MGI:MGI:3619426)
GO-CAM causal activity model. Organism: Mus musculus.

Annotated activities:
- Mir494 acts causally upstream of or within cellular response to tumor necrosis factor [PMID 24349514]
- Mir494 acts causally upstream of or within cellular response to lipopolysaccharide [PMID 21247879]
- Mir494 acts causally upstream of or within regulation of gene expression [PMID 24349514]
- Mir494 acts causally upstream of or within obsolete negative regulation of cysteine-type endopeptidase activity [PMID 20837890]
- Mir494 acts causally upstream of or within cellular response to leukemia inhibitory factor [PMID 20439489]
- Mir494 acts causally upstream of or within regulation of insulin receptor signaling pathway [PMID 24349514]
- Mir494 acts causally upstream of or within response to wounding [PMID 20837890]
- Mir494 acts causally upstream of or within miRNA-mediated post-transcriptional gene silencing [PMID 20837890]
- Mir494 acts causally upstream of or within negative regulation of gene expression [PMID 20837890]
- Mir494 acts causally upstream of or within positive regulation of phosphatidylinositol 3-kinase/protein kinase B signal transduction [PMID 20837890]